MNXR190992: Formation of Hexanoic Acid

Reaction: hexanoyl-CoA + H2O = hexanoate + H(+) + CoA
Mass and charge balanced.
Compounds:
- hexanoyl-CoA (MNXM1103616; chebi:62620), C27H42N7O17P3S, charge -4, SMILES CCCCCC(=O)SCCNC(=O)CCNC(=O)[C@H](O)C(C)(C)COP(=O)([O-])OP(=O)([O-])OC[C@H]1O[C@@H](N2C=NC3=C2N=CN=C3N)[C@H](O)[C@@H]1OP(=O)([O-])[O-]
- H2O (WATER; mnx:WATER), H2O, charge 0, SMILES [H]O[H]
- hexanoate (MNXM1653; chebi:17120), C6H11O2, charge -1, SMILES CCCCCC(=O)[O-]
- H(+) (MNXM1; mnx:PROTON), H, charge 1, SMILES [H+]
- CoA (MNXM727276; chebi:57287), C21H32N7O16P3S, charge -4, SMILES CC(C)(COP(=O)([O-])OP(=O)([O-])OC[C@H]1O[C@@H](N2C=NC3=C2N=CN=C3N)[C@H](O)[C@@H]1OP(=O)([O-])[O-])[C@@H](O)C(=O)NCCC(=O)NCCS
EC numbers: 3.1.2; 3.1.2.1 (acetyl-CoA hydrolase); 3.1.2.2 (palmitoyl-CoA hydrolase); 3.1.2.20 (acyl-CoA hydrolase); 3.1.2.23 (4-hydroxybenzoyl-CoA thioesterase)

The same reaction in each source database:
- BiGG CAPROICc (Formation of Hexanoic Acid): Coenzyme A + H+ + Caproic Acid = H2O H2O + Hexanoyl-CoA (n-C6:0CoA)
- BiGG FACOAE60 (Fatty-acid-CoA thioesterase (hexanoate)): Coenzyme A + H+ + Hexanoate (n-C6:0) = H2O H2O + Hexanoyl-CoA (n-C6:0CoA)
- BiGG HXCOAm (Acyl-Coenzyme A Hydrolase, Mitochondrial): Coenzyme A + H+ + Hexanoate (n-C6:0) = H2O H2O + Hexanoyl-CoA (n-C6:0CoA)
- BiGG HXCOAx (Acylcoa Hydrolase, Peroxisome): Coenzyme A + H+ + Hexanoate (n-C6:0) = H2O H2O + Hexanoyl-CoA (n-C6:0CoA)
- Rhea 40115: hexanoyl-CoA + H2O = hexanoate + CoA + H(+)
- SABIO-RK 6591: H2O + Hexanoyl-CoA = Coenzyme A + Hexanoate
- ModelSEED rxn08446 (fatty-acid-CoA thioesterase (hexanoate); FACOAE60; acyl-coa thiolase (c6:0)): H2O + Hexanoyl-CoA = CoA + H+ + Hexanoate
- VMH CAPROICc: Water + Hexanoyl-CoA (n-C6:0CoA) => h + Coenzyme A + Caproic Acid
- VMH HXCOAc: Water + Hexanoyl-CoA (n-C6:0CoA) => h + Coenzyme A + Hexanoate (n-C6:0)
- VMH HXCOAm: Water + Hexanoyl-CoA (n-C6:0CoA) => h + Coenzyme A + Hexanoate (n-C6:0)
- VMH HXCOAx: Water + Hexanoyl-CoA (n-C6:0CoA) => h + Coenzyme A + Hexanoate (n-C6:0)
